Isopentenyl diphosphate biosynthesis via DXP pathway in Prochlorococcus marinus (strain NATL1A)

Class: Isoprenoid biosynthesis

Sub-pathway: isopentenyl diphosphate from 1-deoxy-D-xylulose 5-phosphate
Step 1 of 6: 1-deoxy-D-xylulose 5-phosphate reductoisomerase, gene dxr (NATL1_15911), UniProt A2C3T8, EC 1.1.1.267
  1-deoxy-D-xylulose 5-phosphate + NADPH + H(+) => 2-C-methyl-D-erythritol 4-phosphate + NADP(+) [RHEA:13717]
  Cofactors: Mg(2+), Mn(2+)
  Evidence for the pathway: by sequence model
Step 3 of 6: 4-diphosphocytidyl-2-C-methyl-D-erythritol kinase, gene ispE (NATL1_09481), UniProt A2C1Z6, EC 2.7.1.148
  4-CDP-2-C-methyl-D-erythritol + ATP = 4-CDP-2-C-methyl-D-erythritol 2-phosphate + ADP + H(+) [RHEA:18437]
  Function: Catalyzes the phosphorylation of the position 2 hydroxy group of 4-diphosphocytidyl-2C-methyl-D-erythritol.
  Evidence for the pathway: by sequence model
Step 6 of 6: 4-hydroxy-3-methylbut-2-enyl diphosphate reductase, gene ispH (NATL1_03421), UniProt A2C096, EC 1.17.7.4
  isopentenyl diphosphate + 2 oxidized [2Fe-2S]-[ferredoxin] + H2O = (2E)-4-hydroxy-3-methylbut-2-enyl diphosphate + 2 reduced [2Fe-2S]-[ferredoxin] + 2 H(+) [RHEA:24488]
  dimethylallyl diphosphate + 2 oxidized [2Fe-2S]-[ferredoxin] + H2O = (2E)-4-hydroxy-3-methylbut-2-enyl diphosphate + 2 reduced [2Fe-2S]-[ferredoxin] + 2 H(+) [RHEA:24825]
  Cofactors: [4Fe-4S] cluster
  Evidence for the pathway: by sequence model
